# IKZF1
Organism: Homo sapiens
Identifier: Q13422
Protein name: DNA-binding protein Ikaros

Regulation collected from pathway and interaction resources:
IKZF2 (Zinc finger protein Helios) activates IKZF1 [HPRD, SPIKE, Wang; PMID 9560339, 16189514]
PPP1CA (Serine/threonine-protein phosphatase PP1-alpha catalytic subunit) activates IKZF1 [DEPOD, SIGNOR; PMID 19282287, 21750978]
PPP1CB (Serine/threonine-protein phosphatase PP1-beta catalytic subunit) activates IKZF1 [DEPOD, SIGNOR; PMID 19282287, 21750978]
PPP1CC (Serine/threonine-protein phosphatase PP1-gamma catalytic subunit) activates IKZF1 [DEPOD, SIGNOR; PMID 19282287, 21750978]
BTK (Tyrosine-protein kinase BTK) activates IKZF1 [InnateDB, PhosphoSite, REACH, RLIMS-P, SIGNOR, Sparser, iPTMnet; PMID 23977012]
CRBN+CUL4A+DDB1+RBX1 complex inhibits IKZF1 [SIGNOR; PMID 24292625]
CSNK2A1 (Casein kinase II subunit alpha) inhibits IKZF1 [SIGNOR, iPTMnet; PMID 21750978]
CSNK2B (Casein kinase II subunit beta) inhibits IKZF1 [SIGNOR, iPTMnet; PMID 21750978]
MYC (Myc proto-oncogene protein) inhibits IKZF1 [SPIKE; PMID 17093053]
SYK (Tyrosine-protein kinase SYK) activates IKZF1 [PhosphoSite, SIGNOR, iPTMnet; PMID 23071339]
Signalling regulators without a cited paper, each activates IKZF1: ABL1, NFATC2 [Wang]
FOXP3 (Forkhead box protein P3) regulates transcription of IKZF1 [HTRIdb; PMID 20554955]
IRF4 (Interferon regulatory factor 4) induces transcription of IKZF1 [ARACNe-GTEx, ExTRI, NTNU.Curated, ReMap, DoRothEA confidence C; PMID 22535200]
IRF5 (Interferon regulatory factor 5) represses transcription of IKZF1 [ExTRI, NTNU.Curated; PMID 22535200]
IRF8 (Interferon regulatory factor 8) induces transcription of IKZF1 [ExTRI, NTNU.Curated; PMID 22535200]
Small molecules without a cited paper, each acts on IKZF1: 126941, 30323, 5291, 6253, 657237 [CancerDrugsDB]
Phosphorylation at Ser13 by CSNK2B [SIGNOR; PMID 21750978]; CSNK2A1 [SIGNOR; PMID 21750978]
Phosphorylation at Thr23 by CSNK2B [SIGNOR; PMID 21750978]; CSNK2A1 [SIGNOR; PMID 21750978]
Phosphorylation at Ser63 by CSNK2B [SIGNOR; PMID 21750978]; CSNK2A1 [SIGNOR; PMID 21750978]
Phosphorylation at Ser101 by CSNK2B [SIGNOR; PMID 21750978]; CSNK2A1 [SIGNOR; PMID 21750978]
Phosphorylation at Ser214 by BTK [PhosphoSite, REACH, RLIMS-P, SIGNOR, Sparser; PMID 23977012]
Phosphorylation at Ser215 by BTK [PhosphoSite, REACH, SIGNOR, Sparser; PMID 23977012]
Phosphorylation at Ser295 by CSNK2B [SIGNOR; PMID 21750978]; CSNK2A1 [SIGNOR; PMID 21750978]
Phosphorylation at Ser361 by SYK [PhosphoSite, SIGNOR; PMID 23071339]
Phosphorylation at Ser364 by SYK [PhosphoSite, SIGNOR; PMID 23071339]
Binding partners, no direction known: AP2M1 [HPRD, SPIKE; PMID 16189514, 16713569]; ATOSB [HuRI, IntAct; PMID 21516116, 25416956, 29892012, 31515488]; BYSL [HuRI, InnateDB; PMID 25416956]; C1orf174 [HuRI, IntAct; PMID 25416956, 31515488]; CHD3 [HINT, HPRD, Lit-BM-17; PMID 10204490, 33961781]; CRBN [BioGRID, HINT; PMID 27329811, 24292623, 26183205, 27338790, 30385546, 33288957, 33470442, 36378961, 38484051]; CTBP1 [HINT, HPRD, IntAct, LMPID, Lit-BM-17, SPIKE; PMID 10766745, 24722188, 27107012, 21900206, 16713569]; CTBP2 [HINT, HuRI, IntAct; PMID 33961781, 21516116, 25416956]; DCX [HuRI, IntAct; PMID 21516116, 25416956]; DDX6 [HuRI, IntAct; PMID 25416956]; HDAC1 [HPRD, SPIKE; PMID 10357820, 16189514]; IKZF4 [BioGRID, HINT, HPRD, Lit-BM-17; PMID 10218586, 10978333, 33961781]; IKZF5 [HINT, Lit-BM-17; PMID 10978333, 30217970, 33961781]; MCRS1 [HINT, HuRI, IntAct; PMID 33961781, 25416956]; MTA1 [HINT, IntAct; PMID 33961781, 25416956]; NME7 [HuRI, IntAct; PMID 27107012, 32296183]; RAD51D [HINT, IntAct; PMID 25910212, 21516116, 25416956, 31515488]; RBBP8 [HPRD, SPIKE; PMID 11959865, 16189514]; SAP18 [HPRD, SPIKE; PMID 10357820, 16189514]; TBP [HPRD, SPIKE; PMID 11959865, 16713569]; UBE2I [HINT, HPRD, SPIKE; PMID 30217970, 16189514, 16713569]; WTAP [HINT, HuRI, IntAct; PMID 33961781, 25416956, 32296183]

Intercellular roles and location: intracellular